Reaction: Formate + 2-Hydroxy-2,4-pentadienoate <-> H2O + 2-Hydroxymuconate semialdehyde (SABIO-RK)